MNXR101370: Malate transport via proton symport (2 H)

Reaction: 2 PMF (MNXM01) [side 1] + (S)-malate (MNXM1107192) [side 1] = 2 PMF (MNXM01) [side 2] + (S)-malate (MNXM1107192) [side 2]
Mass and charge balanced. Transport between compartments.
Compounds:
- PMF (MNXM01; mnx:PMF), H, charge 1, SMILES [H+]
- (S)-malate (MNXM1107192; chebi:15589), C4H4O5, charge -2, SMILES O=C([O-])C[C@H](O)C(=O)[O-]

The same reaction in each source database:
- BiGG MALt2_2 (Malate transport via proton symport (2 H)): 2 H+ [cytosol] + L-Malate [cytosol] = 2 H+ [extracellular] + L-Malate [extracellular]
- BiGG MALt2_2pp (Malate transport via proton symport (2 H) (periplasm)): 2 H+ [cytosol] + L-Malate [cytosol] = 2 H+ [periplasm] + L-Malate [periplasm]
- MetaCyc TRANS-RXN-121A (malate:proton symport): 2 H+ [outside] + (S)-malate [outside] <=> 2 H+ [inside] + (S)-malate [inside]
- Rhea 29339: (S)-malate(in) + 2 H(+)(in) = (S)-malate(out) + 2 H(+)(out)
- ModelSEED rxn08865 (TRANS-RXN-121A.cp; Malate transport via proton symport (2 H)): 2 H+ [outside] + L-Malate [outside] = 2 H+ [inside] + L-Malate [inside]
- ModelSEED rxn10153 (Malate transport via proton symport (2 H); MALt2_2; TRANS-RXN-121A.cp): 2 H+ [outside] + L-Malate [outside] = 2 H+ [inside] + L-Malate [inside]
- VMH MALt2_2: 2 h [extracellular] + L-malate [extracellular] => 2 h [cytosol] + L-malate [cytosol]
- VMH MALt2_2pp: 2 h [periplasm] + L-malate [periplasm] => 2 h [cytosol] + L-malate [cytosol]
